Organism: Mus musculus
Source: CORUM
Cell line: COS cells
Purification: anti tag coimmunoprecipitation
Reference: PMID 11101851

Subunits (3):
- Notch3 (notch 3): Neurogenic locus notch homolog protein 3
- Rbpj (recombination signal binding protein for immunoglobulin kappa J region): Recombining binding protein suppressor of hairless
- Maml1 (mastermind like transcriptional coactivator 1): Mastermind-like protein 1

Complex: MAML1-RBP-Jkappa-Notch3 complex
MAML1 binds to the ankyrin repeat domain of all four mammalian NOTCH receptors, forms a DNA-binding complex with intracellular domain of Notch and RBP-Jkappa, and amplifies NOTCH-induced transcription of HES1.
Functions: positive regulation of transcription, DNA-templated; DNA binding; Notch signaling pathway; nucleus
Disease: Notch3 is involved in lung cancer (PMID:17804716)
